# CSF3 signalling
Organism: Homo sapiens
Source: CellChatDB v2

Ligand -> receptor pairs (+ joins subunits):
CSF3 -> CSF3R (secreted signaling; KEGG: hsa04060)

Ligand-side genes: CSF3 (Granulocyte colony-stimulating factor)
Receptor genes: CSF3R (Granulocyte colony-stimulating factor receptor)